Relations of Homo sapiens RPL26P12 in Comparative Toxicogenomics Database, through Pathway Commons

RPL26P12 is affected by chloropicrin [PMID 26352163].